MNXR172604: reaction in the MetaNetX namespace

Reaction: Nb-Feruloyltryptamine + 5 H(+) + CoA = feruloyl-CoA + tryptamine
Mass and charge balanced.
Compounds:
- Nb-Feruloyltryptamine (MNXM128601; chebi:174537), C20H20N2O3, charge 0, SMILES COC1=C(O)C=CC(/C=C/C(=O)NCCC2=CNC3=C2C=CC=C3)=C1
- H(+) (MNXM1; mnx:PROTON), H, charge 1, SMILES [H+]
- CoA (MNXM727276; chebi:57287), C21H32N7O16P3S, charge -4, SMILES CC(C)(COP(=O)([O-])OP(=O)([O-])OC[C@H]1O[C@@H](N2C=NC3=C2N=CN=C3N)[C@H](O)[C@@H]1OP(=O)([O-])[O-])[C@@H](O)C(=O)NCCC(=O)NCCS
- feruloyl-CoA (MNXM1369394; chebi:14261), C31H44N7O19P3S, charge 0, SMILES COC1=C(O)C=CC(C=CC(=O)SCCNC(=O)CCNC(=O)[C@H](O)C(C)(C)COP(=O)(O)OP(=O)(O)OC[C@H]2O[C@@H](N3C=NC4=C3N=CN=C4N)[C@H](O)[C@@H]2OP(=O)(O)O)=C1
- tryptamine (MNXM806; chebi:57887), C10H13N2, charge 1, SMILES [NH3+]CCC1=CNC2=CC=CC=C12
EC numbers: 2.3.1

The same reaction in each source database:
- SABIO-RK 14780: Tryptamine + Feruloyl-CoA = Coenzyme A + N-Feruloyltryptamine
